VMA16 (SGD:S000001068)
Organism: Saccharomyces cerevisiae S288C
Type: Gene Ontology causal activity model

Annotated activities:
- VMA16 acts in vacuolar acidification [mutant phenotype: PMID 9030535]
- VMA16 has proton-transporting ATPase activity, rotational mechanism [author statement supported by traceable reference: PMID 10224039]
Other statements:
- VMA16 (located in membrane) [direct assay: PMID 15252052]
- VMA16 (part of vacuolar proton-transporting V-type ATPase, V0 domain) [author statement supported by traceable reference: PMID 10224039]